Organism: Methanocaldococcus jannaschii (strain ATCC 43067 / DSM 2661 / JAL-1 / JCM 10045 / NBRC 100440) (Methanococcus jannaschii)

Member: L-aspartate semialdehyde sulfurtransferase iron-sulfur subunit, gene MJ0099, UniProt Q57563
  Cofactors: [4Fe-4S] cluster
  Function: Required for O-acetylhomoserine sulfhydrylase (OAHS)-independent homocysteine (Hcy) biosynthesis. Together with MJ0100, catalyzes the condensation of sulfide with aspartate semialdehyde to generate homocysteine. May be involved in the reduction of the disulfide formed in MJ0100.
  Evidence for the pathway: by similarity
Member: L-aspartate semialdehyde sulfurtransferase, gene MJ0100, UniProt Q57564, EC 2.8.1.16
  L-aspartate 4-semialdehyde + reduced 2[4Fe-4S]-[ferredoxin] + hydrogen sulfide + 3 H(+) = oxidized 2[4Fe-4S]-[ferredoxin] + L-homocysteine + H2O [RHEA:58412]
  Regulation: The ligand-induced conformational reorganization of the protein could be an important regulatory mechanism.
  Evidence for the pathway: by similarity
Member: Phosphomannomutase, gene manB (MJ0399), UniProt Q57842, EC 5.4.2.8
  D-mannose 6-phosphate => alpha-D-mannose 1-phosphate [RHEA:11140] PMID:17014089
  Cofactors: Mg(2+)
  Function: Catalyzes the formation of mannose-1-P from mannose-6-P. Can also use glucose-6-P.
  Evidence for the pathway: curator inference (PMID:17014089)

Pathway: Amino-acid biosynthesis in Methanocaldococcus jannaschii (strain ATCC 43067 / DSM 2661 / JAL-1 / JCM 10045 / NBRC 100440) (Methanococcus jannaschii).
